Reaction: 3-Methylbutanoyl-CoA <=> Branched chain fatty acid
KEGG reaction R04098

[Equation]
3-Methylbutanoyl-CoA <=> Branched chain fatty acid

[Compounds]
- 3-Methylbutanoyl-CoA (C02939, C26H44N7O17P3S)
- Branched chain fatty acid (C05996)

[Pathways]
- Valine, leucine and isoleucine degradation (map00280)

[Comment]
- several step elongation (see map00061, alternating acetyl-CoA primer)
